Left side:
- (E,E)-sorbate: CHEBI:77869; formula C6H7O2, charge -1; SMILES C/C=C/C=C/C(=O)[O-]
- H(+) [hydron]: CHEBI:15378; formula H, charge 1; SMILES [H+]
Right side:
- (E)-1,3-pentadiene: CHEBI:74165; formula C5H8, charge 0; SMILES C=C/C=C/C
- CO2 [carbon dioxide]: CHEBI:16526; formula CO2, charge 0; SMILES O=C=O
Reaction SMILES (left to right): C/C=C/C=C/C(=O)[O-].[H+]>>C=C/C=C/C.O=C=O
Status: approved, chemically balanced.

Literature: PMID:17766451, PMID:18039817, PMID:20452450

These participants make up RHEA:37227: (E,E)-sorbate + H(+) = (E)-1,3-pentadiene + CO2
